Regulator: vitamin D
Type: small molecule
Organism: Homo sapiens
Identifier: CHEBI:27300

Targets:
- vitamin D (small molecule) up-regulates the quantity of calcidiol (small molecule) as its precursor. PMID 30080183